MIBiG BGC0000657: 2-methylisoborneol

Organism: Pseudanabaena sp. dqh15 (NCBI taxon 1002505)
Biosynthetic class: terpene, Monoterpene (synthases mic)
Locus: HQ830028.1. Evidence linking the locus to the compound: Gene expression correlated with compound production
Annotation: completeness complete, quality questionable.

Compounds
- 2-methylisoborneol: C15H16BrN3O4S, 413.0045 Da; SMILES COC(=O)[C@@H]1C[C@@H](CN1CN2C(=S)OC(=N2)C3=CC(=CC=C3)Br)O; bioactivity: odorous metabolite, flavor; database ids pubchem:9237955

Genes, in cluster order
- cnbA (AEK21531.1): cyclic nucleotide-binding protein
- mtf (AEK21532.1): SAM-dependent methyltransferase. predicted role: biosynthetic, additional
- mic (AEK21533.1): monoterpene cyclase. predicted role: biosynthetic; domains Terpene_synth_C
- cnbB (AEK21534.1): cyclic nucleotide-binding protein

References: PMID 21490938